2 reactions in ModelSEED biochemistry, ordered through shared intermediates.

1. 23S rRNA (adenine2503-C8)-methyltransferase (rxn22928): 2 S-Adenosyl-L-methionine + 23S-rRNA-adenine-2503 <=> S-Adenosyl-homocysteine + L-Methionine + 5'-Deoxyadenosine + 23S-rRNA-8-methyladenine2503. EC 2.1.1.224
2. unnamed reaction (rxn46475): 2 S-Adenosyl-L-methionine + 23S-rRNA-adenine-2503 + 2 Reduced-2Fe-2S-Ferredoxins <=> S-Adenosyl-homocysteine + L-Methionine + 5'-Deoxyadenosine + 23S-rRNA-8-methyladenine2503 + 2 Oxidized-2Fe-2S-Ferredoxins. EC 2.1.1.224

The MetaCyc pathway above is linezolid resistance.
Classes: Antibiotic Resistance; Detoxification